Curated chemical-gene interactions, Comparative Toxicogenomics Database
Organism: Danio rerio

The compound results in increased expression of mRNA:
- apaf1, bbc3, casp3a, casp9, gata5, nkx2-5, tbx5a (PMID 32035120)

The compound results in increased expression of protein:
- casp3a (PMID 32035120)

The compound results in decreased expression of mRNA:
- hand2 (PMID 32035120)

Effects on cell and tissue processes:
- the compound results in increased apoptotic process involved in heart morphogenesis, in Embryo, Nonmammalian, Heart (PMID 32035120)
- the compound affects embryo development, in Embryo, Nonmammalian (PMID 32035120)
- [the compound affects embryo development] which results in decreased swim bladder formation, in Embryo, Nonmammalian (PMID 32035120)
- the compound results in decreased hatching, in Embryo, Nonmammalian (PMID 32035120)
- the compound affects heart development, in Embryo, Nonmammalian, Heart (PMID 32035120)
- the compound affects larval locomotory behavior, in Embryo, Nonmammalian (PMID 32035120)
- the compound affects pericardium development, in Embryo, Nonmammalian, Pericardium (PMID 32035120)
- the compound affects regulation of heart rate, in Embryo, Nonmammalian, Heart (PMID 32035120)
- the compound results in decreased swim bladder formation, in Embryo, Nonmammalian (PMID 32035120)

Compound: asarone (MeSH C012195)
